S-adenosyl-L-methionine biosynthesis in Bacteroides fragilis (strain YCH46)

Class: Amino-acid biosynthesis

Sub-pathway: S-adenosyl-L-methionine from L-methionine
Step 1 of 1: S-adenosylmethionine synthase, gene metK (BF0061), UniProt Q650L4, EC 2.5.1.6
  L-methionine + ATP + H2O = S-adenosyl-L-methionine + phosphate + diphosphate [RHEA:21080]
  Cofactors: Mg(2+), K(+)
  Location: Cytoplasm
  Evidence for the pathway: by sequence model
